MNXR162345: Metabolism (Formation/Degradation) of ProHis

Reaction: L-histidine (MNXM1107769) + L-proline (MNXM114) = Prolyl-Histidine (MNXM744856) + H2O (WATER)
Mass and charge balanced.
Compounds:
- L-histidine (MNXM1107769; chebi:57595), C6H9N3O2, charge 0, SMILES [NH3+][C@@H](CC1=CNC=N1)C(=O)[O-]
- L-proline (MNXM114; chebi:60039), C5H9NO2, charge 0, SMILES O=C([O-])[C@@H]1CCC[NH2+]1
- Prolyl-Histidine (MNXM744856; biggM:prohis), C11H16N4O3, charge 0, SMILES O=C(N[C@@H](CC1=CNC=N1)C(=O)O)C1CCCN1
- H2O (WATER; mnx:WATER), H2O, charge 0, SMILES [H]O[H]

The same reaction in each source database:
- BiGG PROHISr (Metabolism (Formation/Degradation) of ProHis): L-Histidine + L-Proline = H2O H2O + Prolyl-Histidine
- VMH PROHISr: Water + Prolyl-Histidine => L-histidine + L-proline
